Compound: Magnolol
KEGG compound C10651

[Properties]
- Formula: C18H18O2
- Exact mass: 266.1307
- Mol weight: 266.33

[Classification]
- Phytochemical compounds > Phenylpropanoids > Lignans > Neolignans

[Cross-references]
- CAS: 528-43-8
- PubChem: 12834
- ChEBI: 6643
- KNApSAcK: C00000591
- PDB-CCD: MLO[PDBj]
- J-GLOBAL: J277.749E
